# Laminin-411 complex
Organism: Homo sapiens
Complex Portal accession: CPX-1777
Also called: LM-411; Laminin-8 complex
Assembly: Heterotrimer.

Major component of basment membranes which binds to cells via a high affinity, cell-surface receptor. Role in the attachment, migration and organization of cells into tissues during embryonic development by interacting with other extracellular matrix components. Implicated in the regulation of endothelial cell survival, as well as endothelial cell migration and adhesion, which occurs in association with the activation of the Rac1 small GTPase.

Properties: Complex glycoprotein, consisting of three different polypeptide chains (alpha, beta, gamma), which are bound to each other by disulfide bonds into a cross-shaped molecule comprising one long and three short arms with globules at each end.

Gene Ontology: laminin-8 complex (GO:0043257); extracellular matrix structural constituent (GO:0005201); regulation of cell migration (GO:0030334); regulation of embryonic development (GO:0045995); regulation of cell adhesion (GO:0030155)

Components:
- LAMB1 (Laminin subunit beta-1, UniProt P07942), 1 copy
- LAMC1 (Laminin subunit gamma-1, UniProt P11047), 1 copy
- LAMA4 (Laminin subunit alpha-4, UniProt Q16363), 1 copy

Reactome: R-HSA-2328173
hu.MAP: huMAP3_01175.1
Evidence: biological system reconstruction evidence based on inference from background scientific knowledge used in manual assertion (ECO:0005547)
References: PMID 17453709